Reaction catalysed:
- N(6),N(6),N(6)-trimethyl-L-lysyl(9)-[histone H3] + 2 2-oxoglutarate + 2 O2 = N(6)-methyl-L-lysyl(9)-[histone H3] + 2 formaldehyde + 2 succinate + 2 CO2
Rhea reactions: N(6),N(6),N(6)-trimethyl-L-lysyl(9)-[histone H3] + 2 2-oxoglutarate + 2 O2 = N(6)-methyl-L-lysyl(9)-[histone H3] + 2 formaldehyde + 2 succinate + 2 CO2 (RHEA:60200)
Cofactors recorded on its proteins: Fe(2+) (16)

Swiss-Prot proteins (16 in 7 organisms):
- Caenorhabditis elegans: jmjd-2 (Q9U297)
- Drosophila melanogaster (Fruit fly): Kdm4A (Q9V333), Kdm4B (Q9V6L0)
- Homo sapiens (Human): KDM4A (O75164), KDM4B (O94953), KDM4C (Q9H3R0), KDM4D (Q6B0I6), KDM4E (B2RXH2), KDM4F (A0A1W2PPD8)
- Mus musculus (Mouse): Kdm4a (Q8BW72), Kdm4b (Q91VY5), Kdm4c (Q8VCD7), Kdm4d (Q3U2K5)
- Oryza sativa subsp. japonica (Rice): JMJ706 (Q336N8)
- Pongo abelii (Sumatran orangutan) (Pongo pygmaeus abelii): KDM4A (Q5RD88)
- Rattus norvegicus (Rat): Kdm4d (A1A5Q5)

This is EC 1.14.11.66, [histone H3]-trimethyl-L-lysine(9) demethylase.
Class: Oxidoreductases (EC 1.-.-.-) > Acting on paired donors, with incorporation or reduction of molecular oxygen. The oxygen incorporated need not be derived from O2 (EC 1.14.-.-) > With 2-oxoglutarate as one donor, and incorporation of one atom each of oxygen into both donors (EC 1.14.11.-)
Comments:
- Requires iron(II).
- This entry describes a group of enzymes that demethylate N-methylated Lys-9 residues in the tail of the histone protein H3 (H3K9).
- This lysine residue can exist in three methylation states (mono-, di- and trimethylated), but this group of enzymes only act on the the tri- and di-methylated forms.
- The enzymes are dioxygenases and act by hydroxylating the methyl group, forming an unstable hemiaminal that leaves as formaldehyde, cf. EC 1.14.11.65.
